Organism: Campylobacter fetus subsp. fetus (strain 82-40)

Sub-pathway: isopentenyl diphosphate from 1-deoxy-D-xylulose 5-phosphate
Step 1 of 6: 1-deoxy-D-xylulose 5-phosphate reductoisomerase, gene dxr (CFF8240_0210), UniProt A0RMI1, EC 1.1.1.267
  1-deoxy-D-xylulose 5-phosphate + NADPH + H(+) => 2-C-methyl-D-erythritol 4-phosphate + NADP(+) [RHEA:13717]
  Cofactors: Mg(2+), Mn(2+)
  Function: Catalyzes the NADPH-dependent rearrangement and reduction of 1-deoxy-D-xylulose-5-phosphate (DXP) to 2-C-methyl-D-erythritol 4-phosphate (MEP).
  Evidence for the pathway: by sequence model
Step 2 of 6: Bifunctional enzyme IspD/IspF, gene ispDF (CFF8240_0409), UniProt A0RN28, EC 2.7.7.60, 4.6.1.12
  2-C-methyl-D-erythritol 4-phosphate + CTP + H(+) = 4-CDP-2-C-methyl-D-erythritol + diphosphate [RHEA:13429]
  4-CDP-2-C-methyl-D-erythritol 2-phosphate = 2-C-methyl-D-erythritol 2,4-cyclic diphosphate + CMP [RHEA:23864]
  Cofactors: a divalent metal cation
  Function: Bifunctional enzyme that catalyzes the formation of 4-diphosphocytidyl-2-C-methyl-D-erythritol from CTP and 2-C-methyl-D-erythritol 4-phosphate (MEP) (IspD), and catalyzes the conversion of 4-diphosphocytidyl-2-C-methyl-D-erythritol 2-phosphate (CDP-ME2P) to 2-C-methyl-D-erythritol 2,4-cyclodiphosphate (ME-CPP) with a corresponding release of cytidine 5-monophosphate (CMP) (IspF).
  Evidence for the pathway: by sequence model
Step 4 of 6: Bifunctional enzyme IspD/IspF, gene ispDF (CFF8240_0409), UniProt A0RN28, EC 2.7.7.60, 4.6.1.12
  2-C-methyl-D-erythritol 4-phosphate + CTP + H(+) = 4-CDP-2-C-methyl-D-erythritol + diphosphate [RHEA:13429]
  4-CDP-2-C-methyl-D-erythritol 2-phosphate = 2-C-methyl-D-erythritol 2,4-cyclic diphosphate + CMP [RHEA:23864]
  Cofactors: a divalent metal cation
  Evidence for the pathway: by sequence model
Step 5 of 6: 4-hydroxy-3-methylbut-2-en-1-yl diphosphate synthase (flavodoxin), gene ispG (CFF8240_0983), UniProt A0RPL8, EC 1.17.7.3
  (2E)-4-hydroxy-3-methylbut-2-enyl diphosphate + oxidized [flavodoxin] + H2O + 2 H(+) = 2-C-methyl-D-erythritol 2,4-cyclic diphosphate + reduced [flavodoxin] [RHEA:43604]
  Cofactors: [4Fe-4S] cluster
  Evidence for the pathway: by sequence model
Step 6 of 6: 4-hydroxy-3-methylbut-2-enyl diphosphate reductase, gene ispH (CFF8240_1251), UniProt A0RQC4, EC 1.17.7.4
  isopentenyl diphosphate + 2 oxidized [2Fe-2S]-[ferredoxin] + H2O = (2E)-4-hydroxy-3-methylbut-2-enyl diphosphate + 2 reduced [2Fe-2S]-[ferredoxin] + 2 H(+) [RHEA:24488]
  dimethylallyl diphosphate + 2 oxidized [2Fe-2S]-[ferredoxin] + H2O = (2E)-4-hydroxy-3-methylbut-2-enyl diphosphate + 2 reduced [2Fe-2S]-[ferredoxin] + 2 H(+) [RHEA:24825]
  Cofactors: [4Fe-4S] cluster
  Function: Catalyzes the conversion of 1-hydroxy-2-methyl-2-(E)-butenyl 4-diphosphate (HMBPP) into a mixture of isopentenyl diphosphate (IPP) and dimethylallyl diphosphate (DMAPP). Acts in the terminal step of the DOXP/MEP pathway for isoprenoid precursor biosynthesis.
  Evidence for the pathway: by sequence model

Pathway: isopentenyl diphosphate biosynthesis via DXP pathway (isoprenoid biosynthesis) in Campylobacter fetus subsp. fetus (strain 82-40).
